Reaction: H2O + Arabinobiose <-> 2 L-Arabinose (SABIO-RK)

Bacillus subtilis: alpha-N-arabinofuranosidase (EC 3.2.1.55), abfA (P94531). Source: Two distinct arabinofuranosidases contribute to arabino-oligosaccharide degradation in Bacillus subtilis (PMID 18757805).
  - H2O + Arabinobiose => L-Arabinose; recombinant; pH 6.6, 37 °C; Km(Arabinobiose) 0.00078 ± 0.00011 M, kcat 32 ± 1.3 s^-1, kcat/Km(Arabinobiose) 4.1e+04 M^-1 s^-1